Organism: Homo sapiens
Source: DisGeNet, disease

Members (3):
ACSL4, AMMECR1, KCNE5

Category: Alport Syndrome, Mental Retardation, Midface Hypoplasia, and Elliptocytosis